Relations of Homo sapiens ALDH1L2 in KEGG, through Pathway Commons
Pathway Commons derived these pairs by rule from the database's reactions. Any PMIDs belong to those reactions, and may not test the pair.

ALDH1L2 catalyses a step that precedes the step catalysed by FPGS.